3-amino-4,7-dihydroxy-coumarin biosynthesis

5 reactions in ModelSEED biochemistry, ordered through shared intermediates.

1. unnamed reaction (rxn42280): NADP + Beta-OH-Tyr-S-NovH <=> NADPH + 2 H+ + Beta-keto-Tyr-S-NovH
2. unnamed reaction (rxn48163): NADPH + O2 + H+ + Beta-keto-Tyr-S-NovH <=> H2O + NADP + 2-OH-beta-keto-Tyr-S-NovH
3. unnamed reaction (rxn42325): 2-OH-beta-keto-Tyr-S-NovH <=> H+ + 3-Amino-4,7-dihydroxycoumarin + ACP
4. unnamed reaction (rxn43656): ATP + L-Tyrosine + ACP <=> PPi + AMP + Tyr-S-NovH
5. unnamed reaction (rxn42679): NADPH + O2 + H+ + Tyr-S-NovH <=> H2O + NADP

Classes: Coumarin Biosynthesis; Antibiotic Biosynthesis; Phenylpropanoid Derivative Biosynthesis; Secondary Metabolite Biosynthesis

Contained in: novobiocin biosynthesis